Curated chemical-gene interactions, Comparative Toxicogenomics Database (part 2 of 18)
Organism: Homo sapiens

- SLC41A3, SLC43A3, SLC44A2, SLC44A3, SLC45A1, SLC46A1, SLC46A3, SLC47A1, SLC47A2, SLC4A7, SLC5A11, SLC5A4, SLC5A5, SLC5A7, SLC5A8, SLC5A9, SLC6A12, SLC6A15, SLC6A17, SLC6A18, SLC6A19, SLC6A2, SLC6A20, SLC6A5, SLC6A6, SLC6A7, SLC7A14, SLC7A3, SLC7A5, SLC7A7, SLC7A8, SLC7A9, SLC8A1, SLC8A2, SLC9A3, SLC9A6, SLC9A7, SLC9C2, SLCO2B1, SLCO4A1-AS1, SLCO4C1, SLCO5A1, SLFN11, SLFN12, SLFN13, SLFN5, SLIT1, SLIT3, SLITRK2, SLN, SLURP1, SMAD3, SMARCA1, SMARCA2, SMARCB1, SMARCD2, SMCHD1, SMG9, SMIM1, SMIM10, SMIM10L2A, SMIM19, SMIM24, SMIM9, SMOC2, SMPDL3A, SMPDL3B, SMR3B, SMTN, SMTNL1, SMTNL2, SMYD3, SNAI1, SNAI3, SNAP23, SNAP25, SNAPC2, SNAR-F, SNAR-G2, SNCG, SND1, SNED1, SNHG17, SNORA10, SNORA59A, SNORA74B, SNORC, SNORD113-5, SNORD113-9, SNORD114-12, SNORD114-15, SNORD114-16, SNORD114-20, SNORD114-7, SNORD115-1, SNORD115-10, SNORD115-11, SNORD115-13, SNORD115-19, SNORD115-29, SNORD115-35, SNORD115-38, SNORD115-6, SNORD115-7, SNORD115-8, SNORD115-9, SNORD116-1, SNORD116-10, SNORD116-12, SNORD116-14, SNORD116-18, SNORD116-2, SNORD116-24, SNORD116-4, SNORD119, SNORD18C, SNORD1A, SNORD32B, SNORD58C, SNORD93, SNRK, SNRNP48, SNRPF, SNTB1, SNTG1, SNX1, SNX12, SNX15, SNX18, SNX19, SNX25, SNX9, SOCS2, SOCS5, SOCS6, SOD3, SOHLH1, SORBS2, SORCS2, SORD, SORT1, SOST, SOWAHD, SOX1, SOX10, SOX14, SOX15, SOX18, SOX3, SOX5 (PMID 27901495)
- SOX6, SOX9, SP7, SP8, SP9, SPACA5, SPANXN5, SPART, SPATA13, SPATA20, SPATA21, SPATA25, SPATA3, SPATA31H1, SPATA8, SPATC1L, SPATS1, SPC24, SPDEF, SPDYA, SPEF2, SPEG, SPEM1, SPEM2, SPEN, CBY2, SPG21, SPHKAP, SPIB, SPIN3, SPIN4, SPINK13, SPINK2, SPINK7, SPINT3, SPIRE2, SPMAP2, SPN, SPNS2, SPON1, SPOPL, SPP1, SPRR1A, SPRR2A, SPRR2D, SPRR2G, SPRR3, SPRR4, SPSB4, SPTB, SPTBN4, SRBD1, SRD5A2, SREBF1, SRGAP3, SRGN, SRMS, SRPX2, SRY, SS18L2, SSH1, SSPN, SSPOP, SSRP1, SST, SSTR1, SSTR4, SSTR5, SSX3, SSX6P, ST14, ST18, ST3GAL1, ST3GAL4, DENND2B, ST6GALNAC1, ST6GALNAC2, ST8SIA2, ST8SIA3, ST8SIA4, ST8SIA5, ST8SIA6, STAB1, STAC2, STAG2, STAG3, STAP2, STARD7-AS1, STARD8, STAT5B, STAU2, STEAP4, STEEP1, STK24, STK33, STK38, STK40, STMN1, STMN4, STRA6, STS, STX12, STX1B, STX6, STXBP2, STXBP5L, STYK1, SUB1, SUCLA2, SULF1, SULT1A1, SULT1C2, SUMO1, SUPT16H, SUSD1, SUSD2, SUSD5, SUV39H1, SV2C, SVEP1, SVIL, SWI5, SWSAP1, SYCE1, SYCN, SYCP1, SYN2, SYN3, SYNC, SYNDIG1, SYNE1, SYNE3, SYNE4, SYNPO2, SYNPR, SYP, SYPL1, SYPL2, SYS1, SYT11, SYT3, SYT5, SYT6, SYT8, SYTL3, SYTL4, TBXT, TAAR2, TAAR5, TAAR6 (PMID 27901495)
- TAAR9, TAB3, TACC1, TACC2, TACR2, TAF1, TAF13, TAF9B, TAFA2, TAFA5, TAFAZZIN, TAMM41, TARM1, TARS3, TAS1R2, TAS1R3, TAS2R16, TAS2R3, TAS2R38, TAS2R39, TAS2R42, TAS2R60, TASOR, TAT, TATDN2, TBC1D12, TBC1D15, TBC1D21, TBC1D25, TBC1D32, TBCB, TBL1XR1, TBL1Y, TBL2, TBPL2, TBR1, TBX10, TBX15, TBX21, TBX5, TC2N, TCAIM, TCEA2, TCEA3, TCEAL1, TCEAL2, TCEAL3, TCEAL5, TCEAL8, TCEAL9, TCERG1L, TCF15, TCFL5, TCIM, TCL1A, TCL1B, TCN1, TCP1, TCP10L, TCP11, TDH, TDRG1, TECTA, TEKTL1, TELO2, TEP1, TERF1, TERT, TESPA1, TEX14, TEX19, TEX264, TEX29, TEX36-AS1, TFAP2C, TFAP4, TFE3, TFEB, TFF1, TFF2, TFF3, TFR2, TG, TGDS, TGIF2, TGIF2LX, TGM1, TGM3, TGM7, TH, THAP1, THAP12, THBD, THBS4, THEM4, THEMIS2, THG1L, THNSL2, THOC2, THOC5, THOC7, THSD7A, THSD7B, TIAM1, TIFAB, TIGD1, TIGD2, TIGIT, TIMELESS, TIMM17B, TIMM50, TIMM8A, TIMMDC1, TINAGL1, TK2, TKT, TKTL1, TKTL2, TLDC2, TLE2, TLR7, TLR9, TLX1, TLX1NB, TLX2, TM4SF4, TMC2, TMEM100, TMEM106B, TMEM107, TMEM108, TMEM109, TMEM114, TMEM115, TMEM119, TMEM125, TMEM126B, TMEM128, TMEM130, TMEM135, TMEM140, TMEM145, TMEM154, SMIM43, TMEM164, TMEM171, STING1, TMEM176B, TMEM181, TMEM185A (PMID 27901495)
- TMEM187, TMEM190, TMEM200B, TMEM200C, PACC1, TMEM209, TMEM216, TMEM220, TMEM222, TMEM225, TMEM229A, TMEM232, TMEM242, TMEM245, TMEM25, TMEM26, TMEM263, TMEM266, TMEM273, TMEM41A, TMEM41B, TMEM47, TMEM52, TMEM59L, TMEM61, TMEM67, TMEM72, TMEM80, TMEM9, TMEM95, TMLHE, TMOD1, TMOD2, TMOD3, TMOD4, TMPRSS11E, TMPRSS12, TMPRSS13, TMPRSS3, TMPRSS4, TMPRSS6, TMPRSS9, TMSB4Y, TMT1A, TMTC1, TNFAIP2, TNFAIP6, TNFAIP8, TNFRSF10B, TNFRSF10C, TNFRSF17, TNFRSF18, TNFRSF19, TNFRSF1A, TNFRSF1B, TNFRSF21, TNFRSF8, TNFRSF9, TNFSF15, TNFSF8, TNIP1, TNIP2, TNK1, TNN, TNNT3, TNP2, TNPO2, TNS2, TNXB, TOM1, TOMM40L, TOP1P2, TOR3A, TOX2, TOX3, TP53RK, TP63, TP73, TPBG, TPH2, TPM3, TPO, TPPP3, TPRG1, TPRKB, TPRXL, TPSB2, TPTEP1, TPTEP2, TRAF2, TRAK1, TRANK1, TRAPPC12, TRAPPC3, TRAPPC8, TREH, TREML2, TREML5P, TRHR, TRIM15, TRIM17, TRIM29, TRIM36, TRIM46, TRIM54, TRIM55, TRIM60, TRIM62, TRIM68, TRIM75, TRIM9, TRIP10, TRMT2B, TRMT61B, TRMT9B, TRPC3, TRPC4AP, TRPC5, TRPC6, TRPC7, TRPM2, TRPM3, TRPM5, TRPV2, TRPV3, TRPV4, TRPV6, TRUB1, TSC22D3, TSEN2, TSIX, TSLP, TSNARE1, TSPAN10, TSPAN6, TSPAN7, TSPAN8, TSPEAR, TSPOAP1, TSPY1, TSPY2, TSPY3, TSPY4, TSPYL1, TSPYL2, TSPYL5, TSR2, TSSC4, TSSK2, TTBK1 (PMID 27901495)
- TTBK2, TTC13, TTC14, TTC17, TTC33, TTC36, TTC39A, TTC4, TTC7B, TTC9, TTK, TTL, TTLL2, TTN, TTPA, TTR, TTTY10, TTTY14, TTTY15, TTTY16, TTTY18, TTTY19, TTTY20, TTTY23B, TTTY4B, TTTY8, TTTY8B, TTYH2, TUB, TUBA1A, TUBA1B, TUBA3C, TUBB2B, TUBB4A, TUBB8, TULP4, TUSC3, TRARG1, TUSC7, TWIST1, TXLNB, TXLNGY, TXNL4A, TXNRD1, TYRO3, TYROBP, U2AF1, UBA3, UBASH3A, UBE2A, UBE2D1, UBE2DNL, UBE2N, UBE2U, UBE3A, UBE3B, UBFD1, UBLCP1, UBOX5, UBQLN2, UBQLN3, UBXN2A, UCHL1, UCK1, UCMA, UCN3, UCP1, UGT1A6, UGT1A9, UGT3A2, UHMK1, ULK1, ULK2, UMODL1, UNC13A, UNC13C, UNC45B, UNC93A, UNK, UNKL, UPF3B, UPK3B, UPRT, UQCC4, UQCRFS1, URAHP, USH1C, USP11, USP2, USP21, USP27X, USP29, USP44, USP46, USP47, USP5, USP51, USP53, USP6NL, UTP20, UTP25, UTS2, UTY, UXT, UXT-AS1, VAMP1, VAMP2, VAMP5, VANGL2, VASH1, VASN, VAT1, VAT1L, VAV3, VBP1, VCF2, VENTX, VEPH1, VHL, VHLL, VILL, VIM, VIT, VMA21, VNN3P, VPREB1, VPS28, VPS33A, VPS37B, VPS4A, VPS72, VRTN, VSIG10L, VSIG4, VSTM1, VSTM2A, VSTM2L, VSTM5, VSX1, VSX2, VTCN1, VTI1A, VWA2, VWA5A, VWA5B1, VWC2, VWC2L, VWDE, VWF, WARS1 (PMID 27901495)
- WAS, WDFY4, WDR11, WDR13, WDR17, WDR26, WDR33, WDR35, WDR44, WDR45, WDR47, WDR81, WDR83OS, WDR88, WDR97, WFDC10B, WFDC11, WFDC2, WFDC5, WFDC6, WFDC9, WFIKKN1, WFIKKN2, WHR1, WIPF1, CCN4, CCN5, CCN6, WNK3, WNT1, WNT16, WNT2, WNT3, WNT3A, WNT5B, WRAP73, WSCD1, WWC1, XAGE3, XCR1, XDH, XIAP, XKRX, XPO7, XRCC6P5, YBX2, YIPF4, YIPF6, YPEL4, YPEL5, ZAP70, ZAR1, ZBBX, ZBTB12, ZBTB22, ZBTB32, ZBTB33, ZBTB42, ZBTB46, ZBTB7C, ZC3H12A, ZC3H12B, ZC3H12D, ZC3H4, ZC3HAV1, ZC4H2, ZCCHC12, ZCCHC3, ZDHHC11, ZDHHC13, ZDHHC15, ZDHHC3, ZDHHC9, ZEB2, ZFP14, ZFP37, ZFP57, ZFP82, ZFP90, ZFP92, ZFR2, ZFY, ZGLP1, ZIC1, ZIC3, ZIC5, ZIK1, ZIM3, ZMAT1, ZMYM1, ZMYM3, ZMYND11, ZNF117, ZNF121, ZNF132, ZNF135, ZNF138, ZNF177, ZNF182, ZNF184, ZNF185, ZNF197, ZNF20, ZNF200, ZNF204P, ZNF207, ZNF235, ZBTB18, ZNF239, ZNF24, ZNF254, ZNF257, ZNF260, ZNF267, ZNF268, ZNF280A, ZNF280B, ZNF280C, ZNF280D, ZNF285, ZNF295-AS1, ZNF30, ZNF300P1, ZNF311, ZNF32, ZNF331, ZNF34, ZNF354A, ZNF37A, ZNF37BP, ZNF385D, ZNF396, ZNF41, ZNF415, ZNF418, ZNF44, ZNF440, ZNF449, ZNF467, ZNF470, ZNF484, ZNF485, ZNF486, ZNF502, ZNF506, ZNF514, ZNF518B, ZNF528, ZNF532, ZNF556 (PMID 27901495)
- ZNF557, ZNF560, ZNF563, ZNF570, ZNF572, ZNF577, ZNF582, ZNF584, ZNF593, ZNF616, ZNF624, ZNF626, ZNF628, ZNF665, ZNF667, ZNF670, ZNF674, ZNF674-AS1, ZNF682, ZNF69, ZNF692, ZNF709, ZNF711, ZNF713, ZNF721, ZNF727, ZNF732, ZNF737, ZNF75A, ZNF763, ZNF767P, ZNF771, ZNF772, ZNF773, ZNF776, ZNF781, ZNF782, ZNF787, ZNF788P, ZNF79, ZNF793, ZNF799, ZNF800, ZNF804A, ZNF805, ZNF81, ZNF816, ZNF826P, ZNF836, ZNF839, ZNF844, ZNF85, ZNF879, ZNHIT3, ZP3, ZP4, ZPBP, ZPBP2, ZSCAN16, ZSCAN2, ZSCAN23, ZXDA, ZXDB (PMID 27901495)
- ABHD17A, ACSS1, ADA2, ADD3, ANKMY1, APOBEC3D, B3GNT4, BTBD3, C11orf21, CAMTA1, CBR3, CCDC73, CCDC91, CCKBR, CCND3, CCP110, CDC42, CTRB1, DAB2IP, DAG1, DNAJB8-AS1, ELK2AP, FAM131A, FBLN2, FERMT1, FEZ1, GALK1, GALNT8, GGTLC2, GUSBP4, HAR1A, IDI2-AS1, IER3IP1, IL31, INPP5J, IRF3, KCNK4, KCNMA1-AS2, KRABD2, KRTAP10-6, LCN8, LIN37, LINC01305, LINC01772, LINC01910, LUARIS, LUNAR1, MIR138-1, MIR197, MIR296, MIR3150BHG, MIR3158-1, MIR3944, MIR4326, MIR4475, MIR4506, MIR4649, MIR4749, MIR4758, MIR551A, MIR9-2, MISP, MPC1L, NKX2-2, NLRC3, NOX5, NTRK2, OPN1LW, PGLYRP2, PTGS1, PWAR4, RASAL1, RASGRF1, RFX6, RINL, RPL26L1, SASH1, SCYL1, SERPINE2, SLC35A4, SLC38A7, SLC67A1, SLURP2, SNORD116-22, SNX16, SP6, SRGAP2D, STIL, STPG3, SYNPO, TARS2, TBC1D3E, TIE1, TIMP1, TMEM105, TMEM210, TRMU, TSKS, UROC1, ZP1, ZSCAN1 (PMID 30157460)

The compound results in decreased expression of mRNA:
- A1CF, ABCA10, ABCA6, ABCA8, ABCB11, ABCB4, ABCC11, ABCC2, ABCC6P1, ABCC6P2, ABCG1, ABCG5, ABHD1, ABHD15, ABHD6, ABRACL, ACAA1, ACACB, ACAD10, ACADSB, ACAT1, ACBD4, ACE, ACKR2, ACMSD, ACNATP, ACOT1, ACOX2, ACSF2, ACSF3, ACSM1, ACSS1, ACTG1P1, ACVR2B-AS1, ACY3, ADAMTS17, ADAMTSL3, ADAP2, ADARB2, ADCY5, ADGRG7, ADH1A, ADH1B, ADH1C, ADORA2A-AS1, ADRA1A, AFMID, AGL, AGMAT, AGT, AGTR1, AHSG, AK4, AK8, AKAIN1, AKAP1, AKAP6, AKR1A1, AKR1C4, AKR1C6P, AKR7L, ALAD, ALAS1, ALB, ALDH1A1, ALDH1L1, ALDH1L1-AS2, ALDH2, ALKBH2, ALKBH7, ALPI, ALPL, AMACR, AMBP, AMN, ANG, ANGPTL3, ANKRD24, ANKS4B, AOC1, AOC4P, AOX1, APBA1, APOA1-AS, APOA2, APOA4, APOC1, APOE, APOM, APTR, AQP3, AQP4, AQP4-AS1, AQP7, AQP7P1, AQP7P2, AQP7P4, ARHGAP6, ARID5A, ARMC12, ARMCX4, ARMH1, ARRDC3, ARSL, ASB13, ASB4, ASGR1, ASGR2, ASL, ASPDH, ASPRV1, ATL1, ATP13A4, ATP1A1-AS1, ATP1A2, ATP2B2, ATP6AP1-DT, ATP6AP1L, ATP6V0E2, ATP7B, ATP8B4, ATXN2-AS, AUH, AVPR1A, AZGP1, AZGP1P1, AZGP1P2, BAMBI, BANF1P2, BANK1, BBOX1, BCAT2, BCKDHA, BCO1, BDNF-AS, BHMT2, BKGD, BNIP3P1, BNIPL, BST1, BTBD16, BTD, C15orf62, C19orf12, C1orf115, C1orf220, C1orf54, C1QTNF3, C1RL-AS1, C2 (PMID 32234424)
- C2CD2L, C3orf85, C3P1, C4A, C4B, C4BPB, C5, C6, C8B, C8orf58, C9, CABLES1, CACFD1, CACNA1D, CACNA2D3, CALML4, CAMK2N1, CAPN12, CAPN3, CAPN5, CARMIL3, CASC9, CASP16P, CASS4, CATSPERG, CBS, CCDC13-AS2, CCDC141, CCDC146, CCER2, CCSER1, CCT6B, CCT8P1, CD72, CD74, CDC14B, CDC20B, CDHR2, CDK3, CDNF, CEACAM20, CEBPB, CERS4, CES3, CES4A, CFAP418-AS1, CFAP43, CFAP52, CFAP70, CFHR1, CFHR2, CFHR3, CFHR4, CFHR5, CFI, CHPT1, CHRD, CHRDL1, CIDEB, CIMIP2A, CLDN16, CLDN7, CLEC18B, CLRN3, CMTM8, CNGA1, CNN2P1, CNN2P3, CNTD1, CNTNAP4, COA3, COL5A3, COLQ, COQ8A, COX14, COX5BP6, CPLX1, CPN1, CPN2, CPNE6, CPVL, CRAT, CRB1, CREB3L3, CRIP3, CRLS1, CRP, CRPPA, CRY2, CRYM, CRYZ, CTAGE3P, CTNNA3, CTSO, CX3CR1, CYB5A, CYBA, CYP1A1, CYP1A2, CYP27A1, CYP2A13, CYP2B6, CYP2B7P, CYP2C18, CYP2C19, CYP2C8, CYP2C9, CYP2D6, CYP2E1, CYP2J2, CYP39A1, CYP3A4, CYP3A43, CYP3A5, CYP3A7, CYP4A11, CYP4A22, CYP4F3, CYP4V2, CYP7A1, CYTIP, DAB1, DAO, DBH-AS1, DBP, DBT, DCAF11, DCAF13P3, DCDC1, DCHS2, DCT, DCXR-DT, DDAH2, DDI2, DDR2, DDTL, DECR1, DECR2, DENND10, DENND5B, DEXI, DGCR5, DGLUCY, DHRS1, DHRS12, DHRS3, DHRS4-AS1, DHTKD1, DIPK1B, DIRAS3 (PMID 32234424)
- DLG1-AS1, DLG4, DLGAP2, DM1-AS, DMGDH, DNAH1, DNAH10OS, DNAH6, DNAI7, DNAJB9, DNAJC25, DNM1, DPYS, DRD4, DRGX, DSCAS, DYSF, EBP, ECHDC3, ECHS1, ECM2, EFCAB12, EFCAB6, EIF2S2P2, ELFN1, ELOA-AS1, EMBP1, ENKUR, ENOX1, ENPEP, ENPP6, ENPP7, ENTPD5, ENTPD8, EPB41, EPB41L4B, EPHA1, EPHX1, EPM2A-DT, ERICH4, ERRFI1, ESPNP, ESRP2, ETFA, ETFB, ETFBKMT, ETFDH, ETFRF1, ETNPPL, EVA1A, EVPLL, EXOC3L4, EYA2, F10, F11, F12, F13B, F2, F2RL1, F9, FAAH, FAH, FAHD1, FAHD2B, FAM110B, FAM184A, FAM20A, FAM47E, FAM78B, FBLN7, FBP1, FBXO27, FBXO36, FCGBP, FCN2, FER1L6, FGD5, FGF12, FGF14, FGFRL1, FGL2, FHOD3, FITM1, FLNC, FMO1, FMO4, FN3K, FOLH1B, FOXH1, FPGT-TNNI3K, FRAT1, FRK, FSTL5, FTCDNL1, FUT6, FYB2, FYTTD1P1, G6PC1, GALR3, GALT, GAPDHP23, GARIN5A, GAS1, GAS2, GATA4, GATM, GBA3, GBP7, GC, GCGR, GCKR, GCNT2, GDNF-AS1, GFRA1, GGACT, GHRHR, GK, GLDCP1, GLOD5, GLRA3, GLRX, GLS2, GLYATL1, GLYCTK, GNAL, GNAT1, GNG12-AS1, GOLGA8M, GPM6A, GPR153, GPR160, GPR88, GPX2, GRAMD1C, GRAMD2B, GRAP, GRB14, GRHPR, GRID1, GRIK4, GRM3, GRTP1, GSTA7P, GSTK1, GSTM2, GSTO1, GSTO2, GTF2IRD2, GTF2IRD2B, GUCY2D (PMID 32234424)
- GULOP, GULP1, GUSBP9, GYG2, H2BC13, H2BC3, H2BC8, H3C1, HAAO, HABP2, HACL1, HADH, HAO1, HDAC6, HEATR4, HEXIM2, HIGD1A, HISLA, HJV, HLA-DRB5, HLF, HLX-AS1, HMCN1, HMGN2P47, HNF1A, HNF1A-AS1, HNF1B, HNF4A-AS1, HNMT, HORMAD2, HORMAD2-AS1, HOXA-AS2, HPD, HPX, HRG, HS6ST3, HSD11B1-AS1, HSD17B11, HSD17B2, HSD17B3, HSD17B6, HSD17B8, HSD3B2, HSD3B7, HYAL1, ICAM3, ICMT-DT, ID2, IDNK, IGF1, IGFBP4, IGSF23, IGSF9, IL17RE, IL1R2, IL22RA1, IL27, IL6R, INHBA, INSIG1, IQCH-AS1, IQCN, IRF6, ITGA8, ITIH4, IVD, IYD, KALRN, KANK1, KARS1P2, KAT14, KCND3, KCNH6, KCNH7, KCNJ16, KCNJ3, KCNQ1OT1, KHK, KIF9-AS1, KLF15, KLF9, KLHDC1, KLHDC10, KLHDC2, KLHDC9, KLHL13, KLHL32, KLKB1, KMO, KYAT1, LARGE2, LARP1B, LBX2-AS1, LCN12, LCP1, LDHC, LGALS4, LGR4, LINC00348, LINC00526, LINC00543, LINC00574, LINC00844, LINC00853, LINC00880, LINC00886, LINC00987, LINC01093, LINC01235, LINC01239, LINC01270, LINC01340, LINC01419, LINC01474, LINC01524, LINC01554, LINC01558, LINC01630, LINC01697, LINC01725, LINC01750, LINC01787, LINC01831, LINC01954, LINC02018, LINC02027, LINC02141, LINC02166, LINC02269, LINC02499, LINC02532, LINC02535, LINC02609, LINGO4, LIPG, LLGL2, LNCEGFL7OS, LOXL2, LPIN2, LRIG2-DT, LRP2, LRRC17, LRRC2, LRRC2-AS1, LRRC37A11P, LRRC37A7P, LRRC75B, LRRN2, MAB21L3, MAGI1 (PMID 32234424)
- MAGIX, MAMDC2-AS1, MAML3, MAN1A1, MANEA, MANEA-DT, MAP7, MAPK8IP1, MARCHF1, MASP1, MAST1, MAT1A, MBL2, MCCC1, MCEE, MCRIP2, MEP1B, MFF-DT, MGAM2, MID1IP1, MIR3591, MIR3646, MIR616, MLXIPL, MLYCD, MMADHC-DT, MMUT, MOCS1, MOGAT3, MON1A, MPC2, MPDZ, MREG, MROH2A, MS4A10, MSR1, MSRB1, MSTN, MT1DP, MTARC2, MTCO3P12, MUCL1, MYCL, MYH14, MYH3, MYH7B, MYLK4, MYO15A, MYO16, MYO1B, MYOM2, MYORG, NAALADL2, NAT16, NAT2, NBPF13P, NCAN, NCKAP5, NDUFV2-AS1, NEB, NECAB2, NEU4, NEUROG3, NFASC, NFATC4, NHEJ1, NHERF4, NHSL1, NINJ2, NINJ2-AS1, NINL, NIPSNAP1, NKPD1, NLRP6, NOS2, NOX4, NOXO1, NPAS3, NPSR1-AS1, NR0B2, NR1I2, NR1I3, NR2F2-AS1, NR2F6, NR5A2, NRTN, NRXN2, NSDHL, NSUN6, NT5E, NTN5, NTNG2, NTS, NUDT16, NUGGC, NUPR1, OCEL1, OGDHL, OGFR-AS1, OLMALINC, OR10J6P, OR5H6, ORM1, ORM2, OSCAR, OSGEPL1-AS1, OXER1, PADI2, PAFAH2, PAGE1, PAGE4, PAIP2B, PAK5, PALM3, PANK1, PAOX, PAPSS2, PAQR9-AS1, PATL2, PBLD, PCAT29, PCCB, PCK1, PCSK5, PDE7B, PDIK1L, PDLIM2, PDXDC1, PDXP, PEBP1, PERM1, PEX14, PFKM, PGLYRP2, PGM1, PGPEP1, PHYHD1, PHYKPL, PI4K2B, PID1, PIEZO2, PIGR, PIK3C2G, PILRA, PIPOX, PKD1L2, PKHD1, PKHD1L1, PKIG, PKN2-AS1 (PMID 32234424)
- PLA2G12B, PLA2G1B, PLA2G6, PLAAT3, PLCH1, PLEKHF1, PLEKHG7, PLGLB2, PLIN5, PLLP, PMEL, PNPLA7, PNPO, POLR2J4, POLRMTP1, PON3, PPFIA2, PPM1K, PPM1L, PPP1R14D, PPP1R27, PPP1R3B, PPP2R2B, PPP2R5CP, PPP6R2, PRAMENP, PRDM16, PRKAB2, PRKAR1B, PROB1, PRODH2, PROX1-AS1, PROZ, PRSS53, PRXL2A, PSD, PTCH2, PTGR1, PTH1R, PTK2B, PTOV1-AS1, PTPRD, PUS10, PWWP3A, QPRT, RAB11B-AS1, RAB26, RAB43, RABEPK, RABGAP1L-DT, RALGAPA2, RANBP10, RASL11A, RASL12, RBKS, RBM47, RBP4, RCAN2, RCN3, REPIN1, REPS1, RETREG1, RGS14, RGS5, RGS7BP, RHCE, RHEX, RHOT1, RIDA, RIMS2, RN7SL128P, RNF152, RNF217-AS1, RNF32-DT, RNF43, RNF5P1, RNU1-70P, ROCK1P1, RPL18P13, RPL23AP49, RPL39P40, RPL7AP34, RPL7L1P3, RPL9P11, RPS6P25, RPSAP9, RRS1-DT, RSPO2, RTL9, RTP3, SAR1B, SARDH, SARM1, SAXO4, SCARB1, SCARF2, SCART1, SCGB1D2, SCGN, SCP2, SCRN2, SCRN3, SCTR-AS1, SDHB, SDK2, SEC14L5, SEC23A, SELE, SEMA4G, SEMA6A-AS1, SEPHS2, SEPSECS, SERPINA10, SERPINA5, SERPIND1, SERPINF1, SERPINF2, SFXN2, SFXN5, SGK2, SH3BGRL2, SH3BP2, SH3YL1, SHBG, SHC2, SHD, SHLD2, SHPK, SIDT2, SIGIRR, SIGLEC1, SKAP1, SLC10A5, SLC12A8, SLC13A2, SLC14A1, SLC15A1, SLC16A10, SLC16A13, SLC16A2, SLC16A4, SLC17A1, SLC22A10, SLC22A2, SLC22A25, SLC22A9, SLC23A1, SLC25A16, SLC25A20, SLC25A30 (PMID 32234424)
- SLC25A34, SLC25A38, SLC25A42, SLC26A1, SLC26A3, SLC26A9, SLC27A2, SLC28A1, SLC28A2, SLC31A2, SLC33A1, SLC34A1, SLC35A3, SLC35D1, SLC35D2, SLC39A5, SLC43A1, SLC45A2, SLC46A1, SLC46A3, SLC4A4, SLC51A, SLC51B, SLC5A1, SLC5A12, SLC5A9, SLC66A2, SLC67A1, SLC67A1-AS, SLC6A1, SLC6A13, SLC6A16, SLC6A20, SLC7A9, SLCO1B1, SLED1, SMAP2, SMCO3, SMIM10L2B, SMIM14, SMIM24, SMPD3, SMPDL3A, SMPX, SNED1, SNORA47, SNORA59B, SNORA80B, SORD2P, SOWAHB, SOX9-AS1, SPATA25, SPATA31H1, SPATA41, SPATA45, SPNS2, SPOCK3, SPP2, SPRN, SPSB1, SPTSSA, SRD5A2, SSC5D, SSPOP, ST18, ST3GAL3, ST7-AS1, STAC3, STAG3L3, STAP2, STARD10, STARD8, STBD1, STIMATE, STKLD1, STPG2, STRIT1, SUCNR1, SULT1A2, SULT1B1, SULT1E1, SULT2A1, SUN2, SUOX, SYBU, SYNDIG1, SYNDIG1L, SYT17, SYT7, SYT9, SYTL5, TACO1, TAPT1, TAT, TCEA1P2, TCL6, TDO2, TECTB, TEF, TENM1, TFR2, THPO, THSD7A, TINAGL1, TK2, TLCD2, TLCD4, TLX1, TM6SF2, TM7SF2, TMEM143, TMEM150B, TMEM169, TMEM176B, TMEM220, TMEM220-AS1, TMEM232, TMEM238, TMEM240, TMEM254-AS1, CDC50B, TMEM41A, TMEM53, TMEM72, TMEM82, TMPRSS9, TIPE1, TNFRSF10C, TP53INP2, TPH2, TPPP2, TPRG1, TPST2, TPT1-AS1, TRIM10, TRIM73, TRMT10A, TRPC3, TSKU, TSPEAR-AS1, TSPOAP1, TST, TTBK1, TTC36, TTC38, TTC39A, TTC39C, TTC6, TTC7A, TTN (PMID 32234424)
- TTPA, TTR, TUBAP13, TXNDC5, TYRP1, UBQLNL, UGT1A1, UGT1A2P, UGT1A4, UGT1A7, UGT2B17, UGT3A1, UNC5A, UPP2, URAHP, USH2A, USP30-AS1, USP43, UXT-AS1, VASH2, VIL1, VTN, VXN, WAS, WDR72, WDR93, WEE2-AS1, WNK3, WNT2B, WNT5B, WT1-AS, WTAPP1, XDH, XYLB, ZBED3, ZBED3-AS1, ZBED5-AS1, ZC3H12D, ZC3H3, ZCCHC24, ZFAND2A, ZG16, ZMYND12, ZNF137P, ZNF189, ZNF254, ZNF277, ZNF382, ZNF423, ZNF444, ZNF487, ZNF512B, ZNF541, ZNF662, ZNF736, ZNF75D, ZNF771, ZNF793-AS1, ZNHIT1, ZPLD1, ZSCAN12P1 (PMID 32234424)
- ABAT, ABCC4, ABHD2, ABR, ACAP2, ACBD6, ACOT11, ACTB, ACTG1, ACTN1, ADARB1, ADCY9, ADGRA3, ADGRE5, ADH5, ADRA2B, AEBP2, AFG1L, AGPAT4, AGPS, AIG1, AK5, ALDH5A1, ALG14, ALMS1, ALPK1, ANAPC1, ANKH, ANKRD11, ANKRD28, ANKRD44, ANKRD6, ANKS1A, ANLN, ANP32A, AOPEP, AP3B1, AP4S1, APAF1, APBB1IP, APBB2, APOBEC3A, AQP9, AQR, ARB2A, ARHGAP15, ARHGAP18, ARHGAP22, ARHGAP25, ARHGAP26, ARHGEF6, ARHGEF9, ARID1B, ARMC8, ARRB1, ASAP1, ASAP2, ASIC1, ASPM, ATAD2, ATG10, ATG7, ATM, ATP11A, ATP2B1, ATP2B4, ATP9B, ATXN1, ATXN7L1, AVEN, B4GALT5, BABAM2, BAGE, BAIAP2, BARD1, BBX, BCAS3, BCAT1, BCL11A, BCORL1, BICD1, BIRC5, BLM, BMP2K, BMP6, BMPR2, BOP1, BTBD9, C1orf21, C2CD5, CABIN1, CAMK1D, CAMK2D, CAMSAP1, CARMIL1, CASK, CAST, CBFA2T3, CBLB, CCDC191, CCDC88A, CCDC88C, CCDC91, CCL2, CCL4, CCNB2, CCND1, CCNY, CD14, CD163, CD302, CDC20, CDCA3, CDCA5, CDCA7, CDCA7L, CDCA8, CDK1, CDK14, CDK6, CDKL5, CDT1, CDYL, CDYL2, CELF2, CELSR1, CEMIP, CENPA, CENPE, CENPH, CENPM, CENPP, CENPU, CEP128, CEP192, CEP55, CERS6, CERT1, CFAP97, CGREF1, CHAF1B, CHCHD3, CHCHD6, CHD7, CHD9, CHEK2, CHST11, CHST5, CIT, CLASP1 (PMID 20064835)
- CLASP2, CLEC16A, CLMN, CMSS1, CMTM4, CMTM7, CNIH3, CNKSR3, COL13A1, COL22A1, COLEC12, COMMD1, COMMD10, COP1, COPG2, CORO1C, CPA6, CPM, CPPED1, CRADD, CSRP2, CTBP2, CTDSPL, CTIF, CTNNBIP1, CTPS1, CUX1, CWC27, CYP4X1, CYP8B1, DCK, DCPS, DCSTAMP, DDX10, DDX17, DENND1A, DENND4C, DHCR24, DHFR, DHODH, DHRSX, DIAPH2, DIP2B, DIP2C, DISC1, DKK2, DLG1, DLGAP5, DNAAF4, DNAJC1, DNASE2B, DOCK1, DOCK10, DOCK2, DOCK3, DOCK4, DOCK7, DOCK8, DOP1B, DPF3, DPH6, DPYD, DST, DTL, DUSP2, DYM, E2F1, E2F2, E2F8, EBPL, EEF2K, EFCAB11, EFR3B, EHMT1, EIF1AX, EIF2B3, EIF4G3, EIPR1, ELK3, ELMO1, ELOVL5, ELOVL6, ELP4, EML4, ENAH, ENOX2, EPB41L1, ERC1, ESCO2, EVI5, EVL, EXO1, EXOC4, EXOC6, EXT1, F3, FABP5, FAF1, FAM117A, FAM168A, FAM20C, FAM216A, FAM53B, SACK1D, FANCD2, FANCI, FAR1, FAR2, FARS2, FARSB, FBXL17, FBXW7, FCHO2, FCHSD2, FDX1, FERRY3, FGD4, FGD6, FGF13, FLI1, FLRT2, FMN1, FMNL2, FNBP1L, FNDC3B, FOCAD, FOXK1, FOXM1, FOXN3, FOXP1, FRMD4B, FRYL, FUT8, FYB1, FYN, GAB2, GALM, GALNT1, GALNT14, GALNT2, GAS2L3, GAS7, GASK1B, GFOD1, GFPT1, GGTA1, GINS2, GJB2, GLIPR2, GLIS3 (PMID 20064835)
- GLT1D1, GMDS, GNB1L, GNPTAB, GPC4, GPR180, GPR34, GPT2, GRB10, GRK5, H1-5, HARS2, HAUS6, HAVCR2, HDAC4, HEATR3, HHAT, HLCS, HMBS, HMMR, HNRNPA1, HNRNPD, HNRNPDL, HNRNPU, HOMER1, HPGD, HRH1, HS2ST1, HS3ST1, IGF2R, IGSF6, IKZF1, IL1RN, IL7, IMMP2L, INVS, IQCK, IQGAP2, IQSEC1, ITGA6, ITPK1, ITPR1, ITPR2, ITSN1, IVNS1ABP, JADE1, JAK2, JAKMIP2, KBTBD11, KCNJ1, KCNK13, KCNMA1, KCTD1, KCTD12, KDM4C, KIF11, KIF13B, KIF16B, KIF17, KIF20A, KIF2C, KIF4A, KIFC1, KLHDC8B, KNTC1, LAIR1, LANCL3, LARGE1, LARS2, LAT2, LBR, LCLAT1, LDLR, LDLRAD4, LHFPL2, LIMA1, LIN7A, LMNB1, LMO2, LPCAT1, LPIN1, LPP, LRBA, LRMDA, LRRC20, LRRC25, LRRCC1, LTA4H, LTBP2, LY75, MAD1L1, MAD2L1, MAN1C1, MANSC1, MAP2K5, MAP3K5, MAP4, MAP4K3, MAPKAP1, MAPRE2, MBNL2, MBOAT1, MBP, MCM10, MCM3, MCTP1, MCUB, ME3, MED13L, MED27, MEF2C, MELK, MERTK, METTL9, MGLL, MGMT, MICU1, MITF, MME, MMS22L, MNAT1, MND1, MNDA, MOB3B, MPEG1, MRAS, MRC1, MRTFB, MS4A4A, MS4A7, MSH2, MSH3, MSI2, MT1A, MT1B, MT1E, MT1F, MT1G, MT1H, MT1L, MT1M, MT1X, MT2A, MTAP, MTHFD1L, MTR, MTSS1, MVB12B, MYBL2, MYC (PMID 20064835)
- MYCBP2, MYH9, MYO1D, MYO1E, MYO9A, NABP1, NAIP, NARS2, NAV1, NAV2, NCAPH, NDC1, NDC80, NEDD9, NEK1, NEK6, NFATC1, NFATC3, NFIA, NFIC, NHLRC2, NIBAN1, NLRP12, NME7, NOTCH2NLA, NR1H3, NREP, NRP1, NSD2, NSMCE2, NUBPL, NUDCD1, NUF2, NUMB, NUP210, NUP93, OIP5, OSBPL3, OSBPL5, OSBPL8, OSTF1, OTULINL, OXCT1, P2RX7, P2RY8, PACS2, PACSIN2, PAFAH1B1, PAG1, PALS2, PAQR8, PARN, PARP1, PARPBP, PBK, PCCA, PCLAF, PCSK6, PDCD6IP, PDLIM5, PDS5B, PDSS2, PEX3, PFAS, PGBD5, PHF20, PHLPP1, PIBF1, PIGK, PIGU, PIK3CB, PIK3CD, PIMREG, PITPNC1, PKMYT1, PLCG2, PLEK, PLEKHA2, PLK1, PLPP3, PLXDC2, PLXNC1, PMS1, PNPLA3, PNPT1, POC1A, PODXL, POLA1, POLR3B, PPARD, PPARG, PPFIBP2, PPM1A, PPM1H, PPP1R12B, PPP1R14C, PPP2R5C, PPP3CA, PREX1, PRIM1, PRIM2, PRKACB, PRKCB, PRKD3, PRKDC, PRORP, PRR11, PSD3, PTK2, PTPN13, PTPN2, PTPRC, PTPRJ, PTPRM, PUM3, PYCARD, QKI, QTMAN, R3HDM1, RAB1A, RAB20, RAB2A, RABEP1, RABGAP1L, RACGAP1, RAD18, RAD51, RAD51AP1, RAD51B, RAD54L, RAI1, RAI14, RALA, RALGAPA1, RANBP1, RAP2B, RASAL2, RASL11B, RBM12, RBMS1, REPS2, RGL1, RGS18, RHBDD1, RHOBTB1, RIN2, RNF144B, RNF19A, RNGTT, RNLS (PMID 20064835)
- ROCK1, RPS6KA2, RPS6KC1, RRM2, RSBN1L, RSRC1, RTN1, RTN4IP1, RUVBL1, RXRA, SAMD4A, SAPCD2, SASH1, SBF2, SCFD2, SDCCAG8, SELENOP, SENP6, SERGEF, SGK1, SGK3, SH3KBP1, SH3PXD2A, SH3RF1, SH3RF3, SHC4, SHCBP1, SHLD1, SHMT1, SHTN1, SIPA1L3, SKA2, SLA, SLAMF8, SLC10A7, SLC20A1, SLC20A2, SLC22A16, SLC22A23, SLC24A3, SLC25A12, SLC25A13, SLC28A3, SLC2A5, SLC2A9, SLC38A1, SLC38A12, SLC39A11, SLC7A1, SLC8A1, SLCO3A1, SLCO4C1, SLIT3, SLX4IP, SMARCC1, SMG6, SMIM8, SMYD3, SND1, SNTB1, SNTB2, SNX25, SNX29, SORBS1, SP110, SPAG5, SPC24, SPC25, SPECC1, SPIRE1, SPOCD1, SPRED1, SRGAP2, SRPK2, SRSF7, ST6GAL1, ST7, STAG1, STAU2, STEAP3, STK10, STK39, STMN1, STX8, SUGP2, SYTL3, TAFA3, TASOR2, TBC1D1, TBC1D14, TBC1D22A, TBC1D24, TBC1D31, TBC1D5, TBCD, TBL1Y, TCF12, TCF3, TCF4, TDRD9, TESC, TGFB1, THADA, THRB, TIAM1, TIAM2, TK1, TLE3, TLN2, TLR5, TLR7, TM4SF19, TMCC1, TMEM117, TMEM135, TMEM266, TMEM37, TMEM71, TMEM97, TMTC1, TMTC4, TNC, TNFSF4, TNIK, TNRC6B, TNS3, TOP2A, TOPBP1, TPK1, TRAF3IP3, TRAIP, TRDMT1, TRIB3, TRIM34, TRIM44, TRIO, TRPS1, TSPAN2, TSPAN5, TTC27, TTC28, TTC39B, TTC7B, TUBA8, TUBB, TUBGCP3, TULP4, TXLNB, TYMS, TYW1 (PMID 20064835)
- UBE2C, UBE2E2, UBE2K, UBE2N, UBE2T, UBE3D, UGCG, UHRF1, ULK2, USP13, USP25, USP47, UTRN, UVRAG, VAC14, VAV2, VAV3, VGLL4, VIT, VPS13A, VPS13B, VPS41, VPS53, VSIG4, VTI1A, VWF, WARS2, WDFY3, WDFY4, WDR3, WDR4, WDR7, WDR70, WDR76, WWC2, XPO4, XPR1, XRCC4, XRN1, TSLIG1, ZC3HAV1L, ZDHHC14, ZFAT, ZFHX3, ZFYVE28, ZHX3, ZMIZ1, ZNF462, ZNF573, ZNF589, ZNF609, ZNF618, ZNF706, ZNF710, ZNRF3, ZWINT (PMID 20064835)
- AASS, ABCA1, ABCC6, ABCG8, ABHD14B, ABI3BP, ABTB3, ACACA, ACAD11, ACHE, ACOT12, ACOT4, ACSL1, ACSM5, ADAMTS3, ADAMTS6, ADAMTSL4, ADD3, ADH6, ADHFE1, ADK, AFG2A, AGAP1, AGFG2, AGPAT1, AGPAT2, AGXT, AKIRIN1, AKR7A3, AKT1, ALDH16A1, ALDH4A1, ALDOB, AMY2B, ANGPTL1, ANK2, ANK3, ANKRD1, ANXA10, ANXA6, APCS, APOA5, APOB, ARF5, ARF6, ARG1, ARHGAP42, ARHGAP44, ARHGDIA, ARL15, ARMC2, ARMC6, ARPC4, ARRDC2, ASB9, ASNS, ASPSCR1, ATAD2B, ATP8B1, ATP9A, ATXN7, AURKB, B9D1, BAZ2B, BBLN, BBS9, BCL2L1, BDH1, BMAL2, BOLA1, BPIFA2, BPIFB2, BRIP1, BRWD3, BSG, BTNL8, C1orf53, C20orf204, C8G, CADM1, CADPS2, CALN1, CAMKMT, CAV1, CCDC142, CCDC170, CCDC68, CCL28, CCN2, CCNB1IP1, CCNJ, CD99L2, CDK19, CDK2AP2, CDKAL1, CEBPA, CEBPG, CENPV, CEP112, CEP83, CFB, CGNL1, CHCHD10, CHKA, CHLSN, CHN2, CHPF, CHRNB1, CHST15, CHST9, CITED4, CLDN1, CLDN3, CLN3, CLSTN3, CMIP, CNGA4, CNOT3, COBL, COBLL1, COG5, COL2A1, COL5A2, COL7A1, COL9A3, COLEC11, COLGALT2, COPG1, CORO2B, COTL1, COX6A2, CPB2, CPED1, CRACR2B, CREB3L2, CRIM1, CRYL1, CSGALNACT1, CST1, CSTPP1, CTH, CTPS2, CUL4B, CUX2, CXADR, CXCL13, CYP2A6, CYP2A7, CYP4B1, CYP4F12 (PMID 20106945)
- CYP4F2, DAB2, DAPK1, DCAKD, DCDC2, DCLK1, DCLRE1C, DCXR, DDC, DDIT4, DDT, DDX3X, DDX3Y, DENND1B, DESI1, DGAT1, DHCR7, DHRS2, DIAPH3, DICER1, DIO1, DIS3L2, DKK1, DLK1, DMXL1, DNAAF9, DNAJC14, DNAJC15, DNPH1, DOK6, DPEP1, DRC8, DUSP23, DUSP9, ECHDC2, EDN1, EEFSEC, EHBP1, EIF5A, ELMO3, ENPP2, EPB41L2, EPB41L5, EPHX2, ERBB3, ERICH5, ESPN, ESRRG, ETNK2, ETV4, EXOC2, EXOSC6, FAAP24, FAM13C, FANCL, FARP1, FAT1, FBXL20, FBXO31, FBXO32, FCGRT, FER, FERMT2, FETUB, FGFR4, FGGY, FHIT, FIG4, FKBP14, FKRP, FMO5, FNBP1, FNIP2, FRAS1, FREM1, FRMD3, FRY, FTO, FUOM, FUS, FXYD1, FZD4, G0S2, GALK1, GARS1, GCDH, GCHFR, GDPD5, GGT5, GHR, GIPC2, GLDC, GLTPD2, GLUD1, GLYAT, GNA11, GNAZ, GNMT, GOLGA8A, GPC5, GPC6, GPD1, GPD1L, GPHN, GPRASP3, GPT, GRAMD4, GRINA, GSTM4, GSTZ1, GTF2IRD1, GXYLT2, GYS2, H1-4, H2BC7, H4C3, HAGH, HAMP, HAO2, HAUS4, HCN2, HDHD3, HECTD1, HECTD4, HERC1, HERPUD1, HES4, HIBADH, HIP1, HIPK3, HKDC1, HLA-DRA, HLA-DRB1, HNF4A, HNF4G, HNRNPA3, HNRNPF, HOGA1, HOMER2, HPN, HSD11B1, ID1, IFT80, IFT88, IGDCC3, IGF1R, IGF2BP3, IGSF10, IGSF8, IL18R1 (PMID 20106945)
- INHBB, INHBE, INPP5A, INTS9, IPO11, IRAK1BP1, ISOC2, ITGA3, ITPKA, JARID2, JDP2, JUND, KANK4, KCNB1, KCNJ10, KCNK5, KDM4B, KDM7A, KDR, KIF15, KIFC2, KIZ, KLHL14, KLHL29, KLHL4, KMT2C, KPNA5, KRT23, L3MBTL4, LAMA5, LBP, LDB2, LDHD, LEAP2, LENG1, LENG8, LGALS8, LGR5, LHPP, LILRB3, LIN54, LINC00261, LMAN1, LMBR1, LOX, LPAR6, LPCAT3, LPL, LRCH3, LRP1B, LRP6, LRP8, LRRC14, LRRC31, LRRC49, LRRC58, LRRC73, LSS, MACROD1, MACROD2, MAGI2, MAGI3, MAML2, MAN2C1, MAP2K6, MAP3K2, MAP3K20, MAP4K4, MATN2, MATR3, MBD5, MBNL3, MC1R, MDK, METTL26, MFSD2A, MICAL3, MID1, MIEF2, MIPOL1, MIXL1, MLLT3, MMP26, MMP9, MOGAT1, MPDU1, MPG, MPND, MPP7, MPST, MRPL2, MRPL38, MRPL54, MRPL55, MRPS12, MSRA, MTHFD2, MTHFD2L, MTUS1, MUC15, MYH10, MYL5, MYLK, MYO5B, MYO5C, N4BP2, NAALAD2, NAPRT, NBAS, NBEA, NCOA1, NCOA2, NCOA3, NCOA7, NDE1, NDRG2, NECAB3, NEDD4L, NET1, NF1, NFE2L3, NGEF, NGFR, NKAIN2, NKD1, NLGN1, NR3C2, NSMAF, NT5C, NTN4, NUDT13, NUDT4, NUDT7, NXN, OAF, OPLAH, P4HB, PABPN1, PAH, PALM2AKAP2, PARD3, PART1, PATJ, PBX1, PCK2, PCSK9, PCYT2, PDE8B, PDE9A, PDGFC (PMID 20106945)
- PDGFRL, PDK1, PDP2, PDZD8, PDZK1IP1, PECR, PEG10, PEG3, PEPD, PFKFB1, PFN1, PHACTR2, PHGDH, PHLPP1, PIF1, PIGM, PIK3AP1, PIK3R6, PIM1, PIP5K1B, PKLR, PKN1, PKP4, PLAAT1, PLCB1, PLCE1, PLCL1, PLCL2, PLD3, PLEKHA5, PLEKHA7, PLEKHB1, PLG, PLP1, PLPPR1, PLXNA2, PNN, PNPLA2, PON1, POR, POT1, PPARGC1A, PPDPF, PPIF, PPL, PPP1CA, PPP1R16A, PPP1R1A, PPP1R9A, PRAMEF11, PRIMA1, PRKAG2, PRKD1, PRMT1, PROC, PRODH, PROX1, PRUNE2, PSMB10, PSRC1, PTMS, PTPN18, PTPRG, PTPRK, PTPRN2, PYM1, QTGAL, RAB11FIP4, RAB17, RAB1B, RAB27B, RAB3C, RABGGTB, RALGPS1, RAPGEF4, RAPGEF5, RASA1, RBFOX2, RBP5, RDH16, RDH5, RELA, RELN, REX1BD, RFXAP, RGL3, RGN, RHOB, RNF125, RNF144A, RNFT2, ROBO1, ROCK2, RORA, RORC, ROS1, RPGRIP1L, RPH3AL, RPL22L1, RPL3, RPS6KA3, RUNDC3B, RUSF1, SATB2, SCAPER, SCARNA17, SCD, SCLT1, SCMH1, SCN1A, SCN9A, SDS, SDSL, SEC16B, SELENBP1, SELENOO, SEMA6A, SENP7, SERPINA4, SERPINA6, SETBP1, SETD5, SH3D19, SH3GL2, SHANK2, SHMT2, SIGMAR1, SIPA1L1, SIVA1, SKAP2, SKP2, SLC10A1, SLC11A2, SLC16A3, SLC17A2, SLC17A9, SLC19A3, SLC1A5, SLC22A1, SLC22A7, SLC25A1, SLC25A10, SLC25A11, SLC25A21, SLC25A36, SLC25A39, SLC26A6, SLC27A5, SLC2A13, SLC2A2 (PMID 20106945)
- SLC2A3, SLC2A4RG, SLC30A10, SLC33A2, SLC37A4, SLC38A11, SLC38A3, SLC38A4, SLCO2B1, SMARCA2, SNHG1, SNHG8, SNRPA, SNX24, SNX30, SNX8, SORBS2, SORBS3, SORL1, SOWAHC, SP5, SPARCL1, SPIN3, SPRY1, SPTLC3, SRBD1, SREBF2, SRGAP1, SRSF3, SRSF5, SSBP3, STK32A, STK33, STRIP2, STRN4, STXBP6, SUGCT, SULT1C2, SUPT3H, SUSD3, SYNCRIP, TACC1, TAF5, TAFA4, TAFA5, TAGLN, TANC1, TAOK3, TASP1, TBCK, TBL1X, TEAD1, TENM2, TEP1, TET1, TFDP2, TGFBR2, TGFBR3, THNSL2, THOC6, THRSP, TMC6, TMEM106A, TMEM116, TMEM120A, TMEM141, TMEM176A, TMEM178A, TMEM256, TMEM259, TMEM59L, TMEM86B, TMPO, TMTC2, TNFAIP3, TNFRSF19, TNRC6C, TNS1, TOMM22, TOP3B, TRAPPC9, TRHDE, TRIM24, TRIM48, TRIM52, TRRAP, TSHZ2, TSPAN33, TTLL5, TUBB1, TUBE1, TUBGCP6, TXLNGY, TXNDC16, UBE2M, UGT2B4, UNC5CL, UPB1, UPK3A, USP34, USP54, USP9Y, VEGFA, VGLL2, VKORC1, VLDLR, VPREB3, VPS13C, VRK1, VSNL1, WDR24, WWOX, WWP2, XAB2, XPOT, XRCC3, XXYLT1, YAP1, YWHAH, ZDHHC20, ZFP36L2, ZFP69B, ZHX2, ZIC1, ZBTB35, ZNF385B, ZNF407, ZNF565, ZNF581, ZNF614, ZNF652, ZNF711, ZRANB3 (PMID 20106945)

Compound: Benzo(a)pyrene (MeSH D001564)
